ModelSEED biochemistry: compounds

guanosine(966) in 16S rRNA (cpd41853): reaction: S-Adenosyl-L-methionine + guanosine(966) in 16S rRNA <=> S-Adenosyl-homocysteine + H+ + N(2)-methylguanosine(966) in 16S rRNA (rxn49554)
N(2)-methylguanosine(966) in 16S rRNA (cpd41854): reaction: S-Adenosyl-L-methionine + guanosine(966) in 16S rRNA <=> S-Adenosyl-homocysteine + H+ + N(2)-methylguanosine(966) in 16S rRNA (rxn49554)
guanosine(1207) in 16S rRNA (cpd41855): reaction: S-Adenosyl-L-methionine + guanosine(1207) in 16S rRNA <=> S-Adenosyl-homocysteine + H+ + N(2)-methylguanosine(1207) in 16S rRNA (rxn51592)
N(2)-methylguanosine(1207) in 16S rRNA (cpd41856): reaction: S-Adenosyl-L-methionine + guanosine(1207) in 16S rRNA <=> S-Adenosyl-homocysteine + H+ + N(2)-methylguanosine(1207) in 16S rRNA (rxn51592)
guanosine(2445) in 23S rRNA (cpd41857): reaction: S-Adenosyl-L-methionine + guanosine(2445) in 23S rRNA <=> S-Adenosyl-homocysteine + H+ + N(2)-methylguanosine(2445) in 23S rRNA (rxn51593)
N(2)-methylguanosine(2445) in 23S rRNA (cpd41858): reaction: S-Adenosyl-L-methionine + guanosine(2445) in 23S rRNA <=> S-Adenosyl-homocysteine + H+ + N(2)-methylguanosine(2445) in 23S rRNA (rxn51593)
guanosine(1835) in 23S rRNA (cpd41859): reaction: S-Adenosyl-L-methionine + guanosine(1835) in 23S rRNA <=> S-Adenosyl-homocysteine + H+ + N(2)-methylguanosine(1835) in 23S rRNA (rxn51594)
N(2)-methylguanosine(1835) in 23S rRNA (cpd41860): reaction: S-Adenosyl-L-methionine + guanosine(1835) in 23S rRNA <=> S-Adenosyl-homocysteine + H+ + N(2)-methylguanosine(1835) in 23S rRNA (rxn51594)
5-methylcytidine(967) in 16S rRNA (cpd41861): reaction: S-Adenosyl-L-methionine + cytidine(967) in 16S rRNA <=> S-Adenosyl-homocysteine + H+ + 5-methylcytidine(967) in 16S rRNA (rxn51595)
cytidine(967) in 16S rRNA (cpd41862): reaction: S-Adenosyl-L-methionine + cytidine(967) in 16S rRNA <=> S-Adenosyl-homocysteine + H+ + 5-methylcytidine(967) in 16S rRNA (rxn51595)
pseudouridine(1915) in 23S rRNA (cpd41863): reaction: S-Adenosyl-L-methionine + pseudouridine(1915) in 23S rRNA <=> S-Adenosyl-homocysteine + H+ + N(3)-methylpseudouridine(1915) in 23S rRNA (rxn51596)
N(3)-methylpseudouridine(1915) in 23S rRNA (cpd41864): reaction: S-Adenosyl-L-methionine + pseudouridine(1915) in 23S rRNA <=> S-Adenosyl-homocysteine + H+ + N(3)-methylpseudouridine(1915) in 23S rRNA (rxn51596)
cytidine(1407) in 16S rRNA (cpd41865): reaction: S-Adenosyl-L-methionine + cytidine(1407) in 16S rRNA <=> S-Adenosyl-homocysteine + H+ + 5-methylcytidine(1407) in 16S rRNA (rxn51597)
5-methylcytidine(1407) in 16S rRNA (cpd41866): reaction: S-Adenosyl-L-methionine + cytidine(1407) in 16S rRNA <=> S-Adenosyl-homocysteine + H+ + 5-methylcytidine(1407) in 16S rRNA (rxn51597)
guanosine(1405) in 16S rRNA (cpd41867): reaction: S-Adenosyl-L-methionine + guanosine(1405) in 16S rRNA <=> S-Adenosyl-homocysteine + N(7)-methylguanosine(1405) in 16S rRNA (rxn51600)
N(7)-methylguanosine(1405) in 16S rRNA (cpd41868): reaction: S-Adenosyl-L-methionine + guanosine(1405) in 16S rRNA <=> S-Adenosyl-homocysteine + N(7)-methylguanosine(1405) in 16S rRNA (rxn51600)
N(1)-methyladenosine(1408) in 16S rRNA (cpd41869): reaction: S-Adenosyl-L-methionine + adenosine(1408) in 16S rRNA <=> S-Adenosyl-homocysteine + H+ + N(1)-methyladenosine(1408) in 16S rRNA (rxn51601)
adenosine(1408) in 16S rRNA (cpd41870): reaction: S-Adenosyl-L-methionine + adenosine(1408) in 16S rRNA <=> S-Adenosyl-homocysteine + H+ + N(1)-methyladenosine(1408) in 16S rRNA (rxn51601)
adenosine(1618) in 23S rRNA (cpd41871): reaction: S-Adenosyl-L-methionine + adenosine(1618) in 23S rRNA <=> S-Adenosyl-homocysteine + H+ + N(6)-methyladenosine(1618) in 23S rRNA (rxn49071)
N(6)-methyladenosine(1618) in 23S rRNA (cpd41872): reaction: S-Adenosyl-L-methionine + adenosine(1618) in 23S rRNA <=> S-Adenosyl-homocysteine + H+ + N(6)-methyladenosine(1618) in 23S rRNA (rxn49071)
adenosine(1518)/adenosine(1519) in 16S rRNA (cpd41873): reaction: 4 S-Adenosyl-L-methionine + adenosine(1518)/adenosine(1519) in 16S rRNA <=> 4 S-Adenosyl-homocysteine + 4 H+ + N(6)-dimethyladenosine(1518)/N(6)-dimethyladenosine(1519) in 16S rRNA (rxn49289)
N(6)-dimethyladenosine(1518)/N(6)-dimethyladenosine(1519) in 16S rRNA (cpd41874): reaction: 4 S-Adenosyl-L-methionine + adenosine(1518)/adenosine(1519) in 16S rRNA <=> 4 S-Adenosyl-homocysteine + 4 H+ + N(6)-dimethyladenosine(1518)/N(6)-dimethyladenosine(1519) in 16S rRNA (rxn49289)
adenosine(1779)/adenosine(1780) in 18S rRNA (cpd41875): reaction: 4 S-Adenosyl-L-methionine + adenosine(1779)/adenosine(1780) in 18S rRNA <=> 4 S-Adenosyl-homocysteine + 4 H+ + N(6)-dimethyladenosine(1779)/N(6)-dimethyladenosine(1780) in 18S rRNA (rxn51602)
N(6)-dimethyladenosine(1779)/N(6)-dimethyladenosine(1780) in 18S rRNA (cpd41876): reaction: 4 S-Adenosyl-L-methionine + adenosine(1779)/adenosine(1780) in 18S rRNA <=> 4 S-Adenosyl-homocysteine + 4 H+ + N(6)-dimethyladenosine(1779)/N(6)-dimethyladenosine(1780) in 18S rRNA (rxn51602)
N(6)-dimethyladenosine(2085) in 23S rRNA (cpd41877): reaction: 2 S-Adenosyl-L-methionine + adenosine(2085) in 23S rRNA <=> 2 S-Adenosyl-homocysteine + 2 H+ + N(6)-dimethyladenosine(2085) in 23S rRNA (rxn51603)
adenosine(2085) in 23S rRNA (cpd41878): reaction: 2 S-Adenosyl-L-methionine + adenosine(2085) in 23S rRNA <=> 2 S-Adenosyl-homocysteine + 2 H+ + N(6)-dimethyladenosine(2085) in 23S rRNA (rxn51603)
guanosine(2251) in 23S rRNA (cpd41879): reaction: S-Adenosyl-L-methionine + guanosine(2251) in 23S rRNA <=> S-Adenosyl-homocysteine + H+ + 2'-O-methylguanosine(2251) in 23S rRNA (rxn49598)
2'-O-methylguanosine(2251) in 23S rRNA (cpd41880): reaction: S-Adenosyl-L-methionine + guanosine(2251) in 23S rRNA <=> S-Adenosyl-homocysteine + H+ + 2'-O-methylguanosine(2251) in 23S rRNA (rxn49598)
an N(6)-methyladenosine in tRNA (cpd41882): reaction: S-Adenosyl-L-methionine + an adenosine in tRNA <=> S-Adenosyl-homocysteine + H+ + an N(6)-methyladenosine in tRNA (rxn49094)
cytidine(2498) in 23S rRNA (cpd41883): reaction: S-Adenosyl-L-methionine + cytidine(2498) in 23S rRNA <=> S-Adenosyl-homocysteine + H+ + 2'-O-methylcytidine(2498) in 23S rRNA (rxn51604)
2'-O-methylcytidine(2498) in 23S rRNA (cpd41884): reaction: S-Adenosyl-L-methionine + cytidine(2498) in 23S rRNA <=> S-Adenosyl-homocysteine + H+ + 2'-O-methylcytidine(2498) in 23S rRNA (rxn51604)
cytidine(32)/guanosine(34) in tRNA (cpd41885): reaction: 2 S-Adenosyl-L-methionine + cytidine(32)/guanosine(34) in tRNA <=> 2 S-Adenosyl-homocysteine + 2 H+ + 2'-O-methylcytidine(32)/2'-O-methylguanosine(34) in tRNA (rxn51541)
2'-O-methylcytidine(32)/2'-O-methylguanosine(34) in tRNA (cpd41886): reaction: 2 S-Adenosyl-L-methionine + cytidine(32)/guanosine(34) in tRNA <=> 2 S-Adenosyl-homocysteine + 2 H+ + 2'-O-methylcytidine(32)/2'-O-methylguanosine(34) in tRNA (rxn51541)
L-glutaminyl-[peptide chain release factor] (cpd41889): reaction: S-Adenosyl-L-methionine + L-glutaminyl-[peptide chain release factor] <=> S-Adenosyl-homocysteine + H+ + N(5)-methyl-L-glutaminyl-[peptide chain release factor] (rxn51618)
N(5)-methyl-L-glutaminyl-[peptide chain release factor] (cpd41890): reaction: S-Adenosyl-L-methionine + L-glutaminyl-[peptide chain release factor] <=> S-Adenosyl-homocysteine + H+ + N(5)-methyl-L-glutaminyl-[peptide chain release factor] (rxn51618)
guanosine(745) in 23S rRNA (cpd41891): reaction: S-Adenosyl-L-methionine + guanosine(745) in 23S rRNA <=> S-Adenosyl-homocysteine + H+ + N(1)-methylguanosine(745) in 23S rRNA (rxn51619)
N(1)-methylguanosine(745) in 23S rRNA (cpd41892): reaction: S-Adenosyl-L-methionine + guanosine(745) in 23S rRNA <=> S-Adenosyl-homocysteine + H+ + N(1)-methylguanosine(745) in 23S rRNA (rxn51619)
guanosine(748) in 23S rRNA (cpd41893): reaction: S-Adenosyl-L-methionine + guanosine(748) in 23S rRNA <=> S-Adenosyl-homocysteine + H+ + N(1)-methylguanosine(748) in 23S rRNA (rxn51620)
N(1)-methylguanosine(748) in 23S rRNA (cpd41894): reaction: S-Adenosyl-L-methionine + guanosine(748) in 23S rRNA <=> S-Adenosyl-homocysteine + H+ + N(1)-methylguanosine(748) in 23S rRNA (rxn51620)
5-methyluridine(1939) in 23S rRNA (cpd41895): reaction: S-Adenosyl-L-methionine + uridine(1939) in 23S rRNA <=> S-Adenosyl-homocysteine + H+ + 5-methyluridine(1939) in 23S rRNA (rxn51621)
uridine(1939) in 23S rRNA (cpd41896): reaction: S-Adenosyl-L-methionine + uridine(1939) in 23S rRNA <=> S-Adenosyl-homocysteine + H+ + 5-methyluridine(1939) in 23S rRNA (rxn51621)
2-methyladenosine(2503) in 23S rRNA (cpd41897): reaction: 2 S-Adenosyl-L-methionine + 2 reduced [2Fe-2S]-[ferredoxin] + adenosine(2503) in 23S rRNA <=> S-Adenosyl-homocysteine + L-Methionine + 5'-Deoxyadenosine + 2 oxidized [2Fe-2S]-[ferredoxin] + 2-methyladenosine(2503) in 23S rRNA (rxn51623)
N(3)-methyluridine(1498) in 16S rRNA (cpd41898): reaction: S-Adenosyl-L-methionine + uridine(1498) in 16S rRNA <=> S-Adenosyl-homocysteine + H+ + N(3)-methyluridine(1498) in 16S rRNA (rxn51624)
uridine(1498) in 16S rRNA (cpd41899): reaction: S-Adenosyl-L-methionine + uridine(1498) in 16S rRNA <=> S-Adenosyl-homocysteine + H+ + N(3)-methyluridine(1498) in 16S rRNA (rxn51624)
2'-O-methylcytidine(1402) in 16S rRNA (cpd41900): reaction: S-Adenosyl-L-methionine + cytidine(1402) in 16S rRNA <=> S-Adenosyl-homocysteine + H+ + 2'-O-methylcytidine(1402) in 16S rRNA (rxn51625)
N(4)-methylcytidine(1402) in 16S rRNA (cpd41902): reaction: S-Adenosyl-L-methionine + cytidine(1402) in 16S rRNA <=> S-Adenosyl-homocysteine + H+ + N(4)-methylcytidine(1402) in 16S rRNA (rxn51626)
2'-O-methylcytidine(32) in tRNA (cpd41904): reaction: S-Adenosyl-L-methionine + cytidine(32) in tRNA <=> S-Adenosyl-homocysteine + H+ + 2'-O-methylcytidine(32) in tRNA (rxn51627)
2'-O-methyluridine(32) in tRNA (cpd41905): reaction: S-Adenosyl-L-methionine + Uridine32-in-tRNA <=> S-Adenosyl-homocysteine + H+ + 2'-O-methyluridine(32) in tRNA (rxn51628)
cytidine(34) in tRNA precursor (cpd41906): reaction: S-Adenosyl-L-methionine + cytidine(34) in tRNA precursor <=> S-Adenosyl-homocysteine + H+ + 5-methylcytidine(34) in tRNA precursor (rxn51629)
cytidine(40) in tRNA precursor (cpd41907): reaction: S-Adenosyl-L-methionine + cytidine(40) in tRNA precursor <=> S-Adenosyl-homocysteine + H+ + 5-methylcytidine(40) in tRNA precursor (rxn51630)
cytidine(48) in tRNA (cpd41908): reaction: S-Adenosyl-L-methionine + cytidine(48) in tRNA <=> S-Adenosyl-homocysteine + H+ + 5-methylcytidine(48) in tRNA (rxn51631)
cytidine(49) in tRNA (cpd41909): reaction: S-Adenosyl-L-methionine + cytidine(49) in tRNA <=> S-Adenosyl-homocysteine + H+ + 5-methylcytidine(49) in tRNA (rxn51632)
5-methylcytidine(34) in tRNA precursor (cpd41910): reaction: S-Adenosyl-L-methionine + cytidine(34) in tRNA precursor <=> S-Adenosyl-homocysteine + H+ + 5-methylcytidine(34) in tRNA precursor (rxn51629)
5-methylcytidine(40) in tRNA precursor (cpd41911): reaction: S-Adenosyl-L-methionine + cytidine(40) in tRNA precursor <=> S-Adenosyl-homocysteine + H+ + 5-methylcytidine(40) in tRNA precursor (rxn51630)
5-methylcytidine(48) in tRNA (cpd41912): reaction: S-Adenosyl-L-methionine + cytidine(48) in tRNA <=> S-Adenosyl-homocysteine + H+ + 5-methylcytidine(48) in tRNA (rxn51631)
cytidine(38) in tRNA (cpd41913): reaction: S-Adenosyl-L-methionine + cytidine(38) in tRNA <=> S-Adenosyl-homocysteine + H+ + 5-methylcytidine(38) in tRNA (rxn51633)
5-methylcytidine(38) in tRNA (cpd41914): reaction: S-Adenosyl-L-methionine + cytidine(38) in tRNA <=> S-Adenosyl-homocysteine + H+ + 5-methylcytidine(38) in tRNA (rxn51633)
oxidized [nitric oxide reductase rubredoxin domain] (cpd41915): reaction: NAD + H+ + 2 reduced [nitric oxide reductase rubredoxin domain] <=> NADH + 2 oxidized [nitric oxide reductase rubredoxin domain] (rxn51634)
reduced [nitric oxide reductase rubredoxin domain] (cpd41916): reaction: NAD + H+ + 2 reduced [nitric oxide reductase rubredoxin domain] <=> NADH + 2 oxidized [nitric oxide reductase rubredoxin domain] (rxn51634)
uridine(54/55) in tRNA (cpd41917): reaction: uridine(54/55) in tRNA <=> pseudouridine(54/55) in tRNA (rxn51635)